Pathway figure: TLR signaling pathway and modulation effector molecules
Paper: The Inflammatory Role of Platelets via Their TLRs and Siglec Receptors. Fabrice Cognasse, et al. Front Immunol. 2015;6:83. PMC4345914, F2
Candidate Homo sapiens genes, from OCR of the figure and alias matching: TLR6, TLR5, TLR2, TLR1, TLR3, MYD88, TLR7, TLR9, IRAK4, MAL, IRAK2, TRAF6, TAB2, TAB3, TRAF3, TBK1, IRF3, IRF7
Candidate Mus musculus genes, from OCR of the figure and alias matching: Tlr6, Tlr4, Tlr5, Tlr2, Tlr1, Tlr3, Myd88, Tlr7, Tlr8, Tlr9, Irak4, Mal, Irak2, Traf6, Tab2, Tab3, Traf3, Tbk1, Irf3, Irf7

Caption: The TLR signaling pathway and modulation effector molecules. Depending upon the TLR involved, the nuclear translocation of transcription factors occurs, including the “nuclear factor kappa B” (NFκB) in early and late stages (all TLRs), AP-1 (all except TLR 3), the “interferon regulation factor” (IRF)-3 (TLR3 and TLR4) and IRF-7 (TLR7/8/9). These pathways lead to inflammatory cytokine synthesis, or at least secretion in the case of platelets, as well as the production of interferon type 1 (IFN1).
